Curated chemical-gene interactions, Comparative Toxicogenomics Database
Organism: Homo sapiens

The compound affects the phosphorylation of protein:
- A1BG, A2M, AFM, ALB, APOA4, APOH, PLAC8, C3, C4B, C5, C6, C9, CFB, CLU, CP, F2, FN1, GC, HPX, HRG, ITIH2, ITIH4, KNG1, SERPING1 (PMID 25821032)

The compound results in increased expression of mRNA:
- HMGCR, HMGCS1, LDLR, SC5D (PMID 17052361)
- FABP1, SLC27A2, SLC27A5 (PMID 31437515)
- BIK, TP53 (PMID 16160616)
- AKT1 (PMID 19440698)
- BDNF (PMID 29182611)
- CTNNB1 (PMID 31563592)
- SLC2A4 (PMID 16002093)

The compound binds to protein:
- CHRM1, HRH1, HTR2A, HTR2C, HTR6 (PMID 16983399)
- DRD2 (PMID 10831489)

The compound results in decreased activity of protein:
- ABCB1 (PMID 16810505)
- ABCB11 (PMID 22646477)
- CYP3A4 (PMID 39023798)
- DRD2 (PMID 11198054)
- KCNH2 (PMID 16494862)

The compound results in increased expression of protein:
- INS, LEP (PMID 11927762)
- AKT1 (PMID 19440698)
- BDNF (PMID 29182611)
- PRL (PMID 11048906)

The compound results in increased phosphorylation of protein:
- APOA1, APOB, SERPINA3 (PMID 25821032)
- AKT1, GSK3B (PMID 19440698)

The compound results in decreased phosphorylation of protein:
- C4A, CFH, COL1A1 (PMID 25821032)

The compound affects the expression of mRNA:
- ADCYAP1R1, VIPR2 (PMID 27900577)

The compound results in increased secretion of protein:
- INS (PMID 11769361)
- PRL (PMID 10831029)

The compound affects the activity of protein:
- DRD2 (PMID 10482380)

The compound results in decreased expression of mRNA:
- GSK3B (PMID 31563592)

The compound results in decreased expression of protein:
- SHBG (PMID 19512971)

Interactions in context:
- the compound inhibits the reaction [ABCG2 protein results in increased transport of Mitoxantrone] (PMID 18834354)
- AKT1 gene SNP results in increased susceptibility to the compound (PMID 21187413)
- AQP4 gene polymorphism affects the susceptibility to the compound (PMID 22544010)
- AQP4 protein results in increased susceptibility to the compound (PMID 22544010)
- the compound inhibits the reaction [Dizocilpine Maleate results in decreased expression of CTNNB1 mRNA] (PMID 31563592)
- CYP1A2 protein affects the metabolism of the compound (PMID 15545309, 15883149)
- Fluvoxamine inhibits the reaction [CYP1A2 protein affects the metabolism of the compound] (PMID 15545309)
- DRD2 gene SNP results in increased susceptibility to the compound (PMID 20375926)
- DRD2 intron SNP results in increased susceptibility to the compound (PMID 21187413)
- DRD3 protein results in increased susceptibility to [the compound co-treated with Fluoxetine] (PMID 20021991)
- the compound inhibits the reaction [Dizocilpine Maleate results in increased expression of GSK3B mRNA] (PMID 31563592)
- HRH1 protein results in increased susceptibility to [the compound co-treated with Fluoxetine] (PMID 20021991)
- the compound binds to and results in decreased activity of HTR2A protein (PMID 20521326)
- HTR2C gene polymorphism affects the susceptibility to the compound (PMID 19142110)
- HTR2C gene polymorphism results in increased susceptibility to the compound (PMID 19434072)
- HTR2C gene SNP affects the susceptibility to the compound (PMID 15666332)
- HTR2C protein affects the susceptibility to the compound (PMID 19434072)
- the compound inhibits the reaction [KCNH2 protein results in increased transport of Thallium] (PMID 21158687)
- MTHFR gene polymorphism affects the susceptibility to the compound (PMID 20547447)
- MTHFR protein affects the susceptibility to the compound (PMID 20547447)
- [the compound co-treated with Fluoxetine] results in increased expression of PRL protein (PMID 19896213)
- the compound inhibits the reaction [SLC22A2 protein results in increased uptake of 4-(4-dimethylaminostyryl)-1-methylpyridinium] (PMID 21599003)
- the compound inhibits the reaction [SLC22A5 protein results in increased uptake of Carnitine analog] (PMID 31437515)
- SNAP25 gene SNP affects the susceptibility to the compound (PMID 15823421)
- the compound results in increased cleavage of and results in increased activity of SREBF2 protein (PMID 17052361)

Effects on cell and tissue processes:
- the compound results in decreased carnitine transport, in Hep G2 Cells (PMID 31437515)
- [the compound results in decreased carnitine transport] which results in decreased uptake of Carnitine analog, in Hep G2 Cells (PMID 31437515)
- the compound results in increased cell population proliferation, in Brain, Cell Line, Tumor (PMID 19440698)
- Carnitine inhibits the reaction [the compound results in increased lipid droplet formation], in Hep G2 Cells (PMID 31437515)
- the compound results in increased lipid droplet formation, in Hep G2 Cells (PMID 31437515)
- the compound inhibits the reaction [Dizocilpine Maleate results in increased positive regulation of cell death], in Neural Stem Cells, Cell Line, Tumor (PMID 31563592)
- [Fluoxetine results in decreased transepithelial transport] which results in decreased export of the compound, in Caco-2 Cells (PMID 34610281)
- [Verapamil results in decreased transepithelial transport] which results in decreased export of the compound, in Caco-2 Cells (PMID 34610281)

Compound: Olanzapine (MeSH D000077152)
